Calcium
Oryctolagus cuniculus, Comparative Toxicogenomics Database, MeSH D002118

Calcium results in increased activity of protein:
- RYR2 (PMID 17872463)

Interactions in context:
- Calcium binds to and affects the folding of ATP2A1 protein (PMID 16618114)
- Calcium promotes the reaction [1-O-hexadecyl-2-N-methylcarbamylphosphatidylcholine results in increased expression of PTGS2 mRNA] (PMID 9375567)
- Calcium affects the reaction [Dantrolene inhibits the reaction [Ryanodine binds to RYR3 protein]] (PMID 11278295)
- Calcium affects the reaction [Dantrolene results in decreased activity of RYR3 protein] (PMID 11278295)
- ML 7 promotes the reaction [TBXA2R protein affects the transport of Calcium] (PMID 8867106)
- W 7 promotes the reaction [TBXA2R protein affects the transport of Calcium] (PMID 8867106)
- [Capsaicin results in increased activity of TRPV1 protein] which results in increased abundance of Calcium (PMID 16684507)

Effects on cell and tissue processes:
- [Erythrosine affects calcium ion homeostasis] which results in decreased transport of Calcium, in Muscles, Sarcoplasmic Reticulum (PMID 6176243)
- Calcium inhibits the reaction [Trifluoperazine results in increased negative regulation of sequestering of calcium ion], in Muscle, Skeletal, Sarcoplasmic Reticulum, Intracellular Membranes (PMID 7673132)
- Adenosine Triphosphate inhibits the reaction [Arsenates inhibits the reaction [[Calcium results in increased positive regulation of ATPase-coupled calcium transmembrane transporter activity] which results in increased chemical synthesis of Adenosine Triphosphate]], in Muscle, Skeletal, Sarcoplasmic Reticulum, Intracellular Membranes (PMID 7673132)
- Arsenates inhibits the reaction [[Calcium results in increased positive regulation of ATPase-coupled calcium transmembrane transporter activity] which results in increased chemical synthesis of Adenosine Triphosphate], in Muscle, Skeletal, Sarcoplasmic Reticulum, Intracellular Membranes (PMID 7673132)
- Calcium inhibits the reaction [Arsenates inhibits the reaction [[Calcium results in increased positive regulation of ATPase-coupled calcium transmembrane transporter activity] which results in increased chemical synthesis of Adenosine Triphosphate]], in Muscle, Skeletal, Sarcoplasmic Reticulum, Intracellular Membranes (PMID 7673132)
- Calcium results in increased positive regulation of ATPase-coupled calcium transmembrane transporter activity, in Muscle, Skeletal, Sarcoplasmic Reticulum, Intracellular Membranes (PMID 7673132)
- [Calcium results in increased positive regulation of ATPase-coupled calcium transmembrane transporter activity] which results in increased chemical synthesis of Adenosine Triphosphate, in Muscle, Skeletal, Sarcoplasmic Reticulum, Intracellular Membranes (PMID 7673132)
- Thapsigargin inhibits the reaction [Arsenates inhibits the reaction [[Calcium results in increased positive regulation of ATPase-coupled calcium transmembrane transporter activity] which results in increased chemical synthesis of Adenosine Triphosphate]], in Muscle, Skeletal, Sarcoplasmic Reticulum, Intracellular Membranes (PMID 7673132)
- Calcium results in increased vasoconstriction, in Ear, Arteries (PMID 1691398)
- lacidipine inhibits the reaction [Calcium results in increased vasoconstriction], in Ear, Arteries (PMID 1691398)
- Nitrendipine inhibits the reaction [Calcium results in increased vasoconstriction], in Ear, Arteries (PMID 1691398)
